(R)-pantothenate biosynthesis in Shigella boydii serotype 4 (strain Sb227)

Class: Cofactor biosynthesis

Sub-pathway: (R)-pantoate from 3-methyl-2-oxobutanoate
Step 1 of 2: 3-methyl-2-oxobutanoate hydroxymethyltransferase, gene panB (SBO_0123), UniProt Q326A3, EC 2.1.2.11
  (6R)-5,10-methylene-5,6,7,8-tetrahydrofolate + 3-methyl-2-oxobutanoate + H2O = 2-dehydropantoate + (6S)-5,6,7,8-tetrahydrofolate [RHEA:11824]
  Cofactors: Mg(2+)
  Location: Cytoplasm
  Evidence for the pathway: by sequence model

Sub-pathway: beta-alanine from L-aspartate
Step 1 of 1: Aspartate 1-decarboxylase, gene panD (SBO_0120), UniProt Q326A6, EC 4.1.1.11
  L-aspartate + H(+) = beta-alanine + CO2 [RHEA:19497]
  Cofactors: pyruvate
  Location: Cytoplasm
  Function: Catalyzes the pyruvoyl-dependent decarboxylation of aspartate to produce beta-alanine.
  Evidence for the pathway: by sequence model

Sub-pathway: (R)-pantothenate from (R)-pantoate and beta-alanine
Step 1 of 1: Pantothenate synthetase, gene panC (SBO_0122), UniProt Q326A4, EC 6.3.2.1
  (R)-pantoate + beta-alanine + ATP = (R)-pantothenate + AMP + diphosphate + H(+) [RHEA:10912]
  Location: Cytoplasm
  Evidence for the pathway: by sequence model
